Organism: Escherichia coli K-12 MG1655
General function: ion transmembrane transport

Gene Ontology
Function: cellular response to nutrient levels; integral component of membrane; ion transmembrane transport; plasma membrane; transporter activity

Protein: Uncharacterized MFS-type transporter YhjX (yhjX, b3547, UniProt P37662)